MNXR191224: acetyl-CoA:citrate CoA-transferase

Reaction: acetyl-CoA (MNXM1104266) + citrate (MNXM1107752) + 6 H(+) (MNXM1) = (3S)-Citryl-CoA (MNXM1107836) + acetate (MNXM26)
Mass and charge balanced.
Compounds:
- acetyl-CoA (MNXM1104266; chebi:57288), C23H34N7O17P3S, charge -4, SMILES CC(=O)SCCNC(=O)CCNC(=O)[C@H](O)C(C)(C)COP(=O)([O-])OP(=O)([O-])OC[C@H]1O[C@@H](N2C=NC3=C2N=CN=C3N)[C@H](O)[C@@H]1OP(=O)([O-])[O-]
- citrate (MNXM1107752; chebi:16947), C6H5O7, charge -3, SMILES O=C([O-])CC(O)(CC(=O)[O-])C(=O)[O-]
- H(+) (MNXM1; mnx:PROTON), H, charge 1, SMILES [H+]
- (3S)-Citryl-CoA (MNXM1107836; keggC:C00566), C27H42N7O22P3S, charge 0, SMILES CC(C)(COP(=O)(O)OP(=O)(O)OC[C@H]1O[C@@H](N2C=NC3=C2N=CN=C3N)[C@H](O)[C@@H]1OP(=O)(O)O)[C@@H](O)C(=O)NCCC(=O)NCCSC(=O)C[C@](O)(CC(=O)O)C(=O)O
- acetate (MNXM26; chebi:30089), C2H3O2, charge -1, SMILES CC(=O)[O-]
EC numbers: 2.8.3.10 (citrate CoA-transferase)

The same reaction in each source database:
- KEGG R01323 (acetyl-CoA:citrate CoA-transferase): Acetyl-CoA + Citrate <=> Acetate + (3S)-Citryl-CoA
